# hsa-miR-3689c

Organism: Mus musculus
Source: miRTarBase
Content: experimentally tested microRNA to target interactions; genes are those of the organism named

Weak evidence from HITS-CLIP聽, PMID 24038734 (1):
Slc35e2
